Drug: Sinapultide (USAN/INN)
KEGG drug D05844

Properties:
Formula: C126H238N26O22
Exact mass: 2467.8304
Mol weight: 2469.40
Type: Peptide
Sequence: Lys Leu Leu Leu Leu Lys Leu Leu Leu Leu Lys Leu Leu Leu Leu Lys Leu Leu Leu Leu Lys

Efficacy:
Replenisher (pulmonary surfactant protein B)

Targets:
SFTPB

Comment:
Sinapultide is a synthetic peptide modeled after human surfactant protein-B : SFTPB

Cross-references:
CAS: 138531-07-4
PubChem: 47207505
